A biochemical reaction

[Equation]
Hydrogen sulfide + Polysulfide(n) + NADP+ <=> Polysulfide(n+1) + NADPH + H+

[Compounds]
  NADPH (C00005, C21H30N7O17P3)
  NADP+ (C00006, C21H29N7O17P3)
  H+ (C00080, H)
  Hydrogen sulfide (C00283, H2S)
  Polysulfide (C19692, H2Sn)

[Substrate-product pairs]
  NADPH / NADP+ (RC00001)
  Hydrogen sulfide / Polysulfide (RC03155)

The reaction described above: hydrogen sulfide,polysulfide:NADP+ oxidoreductase
KEGG reaction R10512

[Enzymes]
  sulfide dehydrogenase (EC 1.8.1.19)

[Cross-references]
  RHEA: 38454
